Suppression, Immune system leads to Increased, Viral susceptibility
Key event relationship 570, AOP-Wiki
Upstream event: Suppression, Immune system
Downstream event: Increased, Viral susceptibility

Part of:
- Suppression of immune system contributes to impaired development and leads to colony loss/failure (AOP 84)
- Suppression of immune system contributes to abnormal foraging and leads to colony loss/failure (AOP 85)